EC 4.2.1.114: methanogen homoaconitase

Other names: methanogen HACN
Class: Lyases (EC 4.-.-.-) > Carbon-oxygen lyases (EC 4.2.-.-) > Hydro-lyases (EC 4.2.1.-)
Reaction catalysed:
- (2R)-homocitrate = (2R,3S)-homoisocitrate
Rhea reactions: (2R)-homocitrate = (2R,3S)-homoisocitrate (RHEA:32303); cis-(homo)2aconitate + H2O = (2R,3S)-iso(homo)2citrate (RHEA:68416); cis-(homo)3aconitate + H2O = (2R,3S)-iso(homo)3citrate (RHEA:68420)
Comments:
- Catalyzes several reactions in the pathway of coenzyme-B biosynthesis in methanogenic archaea.
- In contrast to EC 4.2.1.36, this enzyme can catalyze both the dehydration of (R)-homocitrate to form cis-homoaconitate and the subsequent hydration reaction that forms homoisocitrate.
- In addition to cis-homoaconitate, the enzyme can also catalyze the hydration of the physiological substrates dihomoaconitate and trihomoaconitate as well as the non-physiological substrate tetrahomoaconitate.
- cis-Aconitate and threo-DL-isocitrate cannot act as substrates, and (S)-homocitrate and trans-homoaconitate act as inhibitors of the enzyme.
Cofactors recorded on its proteins: [4Fe-4S] cluster (1)
Pathways recorded on its proteins:
- Organic acid metabolism; 2-oxosuberate biosynthesis (9)

Swiss-Prot proteins (9 in 4 organisms):
- Methanocaldococcus jannaschii (strain ATCC 43067 / DSM 2661 / JAL-1 / JCM 10045 / NBRC 100440) (Methanococcus jannaschii): hacA (Q58409), hacB (Q58667)
- Methanosarcina acetivorans (strain ATCC 35395 / DSM 2834 / JCM 12185 / C2A): hacA (Q8TLF1), hacB1 (Q8TJM9), hacB2 (Q8TRF7)
- Methanosarcina mazei (strain ATCC BAA-159 / DSM 3647 / Goe1 / Go1 / JCM 11833 / OCM 88) (Methanosarcina frisia): hacA (Q8PZT3), hacB (Q8PZ49)
- Methanothermobacter thermautotrophicus (strain ATCC 29096 / DSM 1053 / JCM 10044 / NBRC 100330 / Delta H) (Methanobacterium thermoautotrophicum): hacA (O27668), hacB (O26917)
